DAAMs (dishevelled associated activator of morphogenesis)
Signalling relations curated in SPIKE. Organism: Homo sapiens.
Wnt/Fz signaling activates the small GTPase Rho, a key regulator of cytoskeleton architecture, to control cell polarity and movement during development. Activation requires Dvl-Rho complex formation, an assembly mediated by this gene product, which is thought to function as a scaffolding protein

Family with members: DAAM1, DAAM2